Paraffin, synthetic (NF)
KEGG drug D05358

Efficacy:
- Pharmaceutic aid (stiffening)

Cross-references:
- PubChem: 47207039
